Canonical structure of a MAPK cascade
The Dynamical Systems Properties of the HOG Signaling Cascade. Agnès Miermont, et al. J Signal Transduct. 2011;2011:930940. PMC3100117, F1

The canonical structure of a MAPK cascade. We used the Systems Biology Graphical Notation (SBGN) [] to represent the interactions between the MAP Kinases. Activations of MAPK occur through enzymatic phosphorylation and ATP consumption. Interactions with other components and in particular with phosphatases are not shown. In the case of the HOG pathway in yeast, dual phosphorylation of the final MAPK (Hog1p) occurs within a few minutes after an hyper-osmotic stimulus.

Automatic matches of the figure's words to Homo sapiens gene names (unchecked): MAP2K4, WDTC1, MAP2K6, MAP2K3, MAPK8, MAP2K5, MAPK11, MAP2K7, MAPK14, MAPK3, MAPK12, MAPK13, MAPK9, MAPK1, MAPK10
